DSCAML1
Organism: Homo sapiens
Identifier: Q8TD84
Protein name: Cell adhesion molecule DSCAML1

Regulation collected from pathway and interaction resources:
- APH1A+NCSTN+PSEN1+PSENEN complex inhibits DSCAML1 [SIGNOR; PMID 30745319]
- DSCAML1 (Cell adhesion molecule DSCAML1) acts on DSCAML1 [Cellinker; PMID 32589946]
- IPO5 (Importin-5) activates DSCAML1 [SIGNOR; PMID 30745319]
- Binding partners, no direction known: PLCL2 [HPRD, SPIKE; PMID 12421765]

Intercellular roles and location: adhesion, cell adhesion, cell surface, ecm, intracellular, ligand, plasma membrane, plasma membrane transmembrane, transmembrane